Thermodynamics of the reactions of 4-hydroxybutyrate dehydrogenase (EC 1.1.1.61), NIST TECRDB

4-hydroxybutanoate(aq) + NAD(aq) = 4-oxobutanoate(aq) + NADH(aq)
  Nirenberg M.W.; Jakoby W.B.; J. Biol. Chem.; 235 954 (1960). Method: spectrophotometry. Buffer: Tris + HCl.
  - K' 3.9, T 298.15 K, pH 7.14, rating C
  - K' 25, T 298.15 K, pH 8, rating C